ARNT2: innate immunity interactions
Curated in InnateDB. Organism: Homo sapiens.

APP interacts with ARNT2 (physical association). protein array, PMID 21832049